Abnormalities in EPC Phenotype and Vascular Barriers in RA Synovium
Angiogenesis in rheumatoid Arthritis: Pathological characterization, pathogenic mechanisms, and nano-targeted therapeutic strategies. Fang Zhao, et al. Bioact Mater. 2025 Aug;50(NA). PMC12124647, F4

Abnormalities in EPC Phenotype and Vascular Barriers in RA Synovium. (A) In RA, EPCs home to inflamed synovium, primarily through the CXCL13/CXCR5 axis. Then, this axis activates the downstream PLC/MEK signaling pathway, promoting VEGF release. Additionally, the VCAM-1/VLA4 interaction enhances the adhesion of EPCs to ECs, mediating the selective recruitment of EPCs to inflamed joint tissues. (B) In healthy, normal vessels are characterized by pericyte coverage, mature and homogenized BM barriers, and ECs arranged in a squared pattern (left). In the hypoxic and highly inflammatory RA microenvironment, in certain newly formed vessels display activated ECs, detachment of pericytes, and disrupted vascular barriers, resulting in immature vessels (right). EPC: Endothelial progenitor cell. EC: Endothelial cell. BM: Basilar membrane. RAM: Rheumatoid arthritis microenvironment

Automatic matches of the figure's words to Homo sapiens gene names (unchecked): CXCL13, CXCR5, VCAM1
